Olfr1474 (MGI:MGI:3031308)
Organism: Mus musculus
Type: Gene Ontology causal activity model

Annotated activities:
- Or5b118 acts causally upstream of or within G protein-coupled receptor signaling pathway [PMID 14611657]
- Or5b118 acts causally upstream of or within sensory perception of smell [PMID 14611657]
- Or5b118 has olfactory receptor activity [PMID 14611657]
Other statements:
- Or5b118 (located in membrane) [PMID 14611657]